MNXR186354: reaction in the MetaNetX namespace

Reaction: RH + Cob(II)yrinate diamide = cob(II)yrinate a,c-diamide-[corrinoid adenosyltranferase]
Not balanced or not checked.
Compounds:
- RH (MNXM730255; seedM:cpd11855), *, charge 0, SMILES [*]
- Cob(II)yrinate diamide (MNXM741311; seedM:cpd03914), C45H55CoN6O12, charge -5, SMILES CC1=C2N3C(=C(CCC(=O)[O-])[C@]2(C)CC(N)=O)C=C2[N+]4=C(C(C)=C5N6[C@H]([C@H](CC(=O)[O-])[C@@]5(C)CCC(=O)[O-])[C@]5(C)[N+](=C1[C@@H](CCC(=O)[O-])[C@]5(C)CC(N)=O)[Co-2]364)[C@@H](CCC(=O)[O-])C2(C)C
- cob(II)yrinate a,c-diamide-[corrinoid adenosyltranferase] (MNXM743832; metacycM:CPD-20908), C45H56CoN6O12*, charge -4, SMILES [*].CC1=C2N3[C@H]([C@H](CC(=O)[O-])[C@@]2(C)CCC(=O)[O-])[C@]2(C)[N+]4=C(C(C)=C5[N+]6=C(C=C7[N+](=C1[C@@H](CCC(=O)[O-])C7(C)C)[Co-2]364)[C@@H](CCC(=O)[O-])[C@]5(C)CC(N)=O)[C@@H](CCC(=O)[O-])[C@]2(C)CC(N)=O

The same reaction in each source database:
- ModelSEED rxn45538: Cob(II)yrinate diamide + RH = cob(II)yrinate a,c-diamide-[corrinoid adenosyltranferase]
